Target: hsa-miR-376b-5p
Organism: Homo sapiens
Identifier: MIMAT0022923

Regulation collected from pathway and interaction resources:
HNF4A (Hepatocyte nuclear factor 4-alpha) induces transcription of hsa-miR-376b-5p [TransmiR; PMID 23775631]